A KEGG ortholog group

[Diseases]
  Congenital generalized lipodystrophy (H00419)

[Functional classification]
  KEGG Orthology (KO) > Brite Hierarchies > Protein families: genetic information processing > Transcription machinery
  Transcription machinery > Eukaryotic type > RNA polymerase I system > Other transcription-related factors > Transcription termination factors

The ortholog described above: caveolae-associated protein 1
KEGG ortholog K19387
Symbol: CAVIN1, PTRF

[Genes in model organisms]
  Homo sapiens (human): CAVIN1
  Mus musculus (house mouse): Cavin1
  Rattus norvegicus (rat): Cavin1
  Danio rerio (zebrafish): cavin1a, cavin1b

[Cross-references]
  GO: 0042134

[References]
  Hill MM et al. PTRF-Cavin, a conserved cytoplasmic protein required for caveola formation and function. Cell 132:113-24 (2008) doi:10.1016/j.cell.2007.11.042
  Hayashi YK et al. Human PTRF mutations cause secondary deficiency of caveolins resulting in muscular dystrophy with generalized lipodystrophy. J Clin Invest 119:2623-33 (2009) doi:10.1172/JCI38660
